Participants:
- 8-nitro-cGMP [8-nitroguanosine 3',5'-cyclic monophosphate(1−)]: CHEBI:144462; formula C10H10N6O9P, charge -1; SMILES Nc1nc2c(nc([N+](=O)[O-])n2[C@@H]2O[C@@H]3COP(=O)([O-])O[C@H]3[C@H]2O)c(=O)[nH]1
- L-cysteinyl-[protein]: GENERIC:10131; reactive part L-cysteine residue (CHEBI:29950)
- S-(guanosine 3',5'-cyclic phosphate)-L-cysteinyl-[protein]: GENERIC:15771; reactive part S-(guanosine 3',5'-cyclic phosphate)-L-cysteine residue (CHEBI:144463)
- nitrite: CHEBI:16301; formula NO2, charge -1; SMILES O=N[O-]
- H(+) [hydron]: CHEBI:15378; formula H, charge 1; SMILES [H+]
Reaction SMILES (left to right): NC1=NC2=C(N=C([N+](=O)[O-])N2[C@@H]2O[C@@H]3COP(=O)([O-])O[C@H]3[C@H]2O)C(=O)N1.*N[C@@H](CS)C(*)=O>>*N[C@@H](CSC1=NC2=C(N=C(N)NC2=O)N1[C@@H]1O[C@@H]2COP(=O)([O-])O[C@H]2[C@H]1O)C(*)=O.O=N[O-].[H+]
Status: approved, chemically balanced.

Literature: PMID:20498371, PMID:17906641, PMID:28213625

These participants make up RHEA:61208: 8-nitro-cGMP + L-cysteinyl-[protein] = S-(guanosine 3',5'-cyclic phosphate)-L-cysteinyl-[protein] + nitrite + H(+)
Comment: This reaction can occur spontaneously.
